# Other;SLC;SLC39
Organism: Homo sapiens
Source: Almen2009, classes

Members (12):
- SLC39A1, SLC39A10, SLC39A11, SLC39A12, SLC39A13, SLC39A2, SLC39A3, SLC39A4, SLC39A6, SLC39A7, SLC39A8, SLC39A9